Regulated entity: SLC12A1
Type: protein
Organism: Homo sapiens
Identifier: Q13621
Protein name: Solute carrier family 12 member 1

Curated causal relations that act on it:
AMPK (complex: PRKAB2, PRKAG1, PRKAA2, PRKAA1, PRKAG3, PRKAG2, PRKAB1) up-regulates the activity of SLC12A1 by phosphorylation at Ser122 (YRNTGSIsGPKVNRP).
  Evidence (PMID 17341212; Mus musculus, MMDD1 cell): In the present study, we demonstrate that the metabolic sensing kinase AMPK (AMP-activated protein kinase) phosphorylates NKCC2 on Ser126 in vitro. Activation of AMPK in the MMDD1 (mouse macula densa-derived 1) cell line resulted in an increase in Ser126 phosphorylation in situ, suggesting that AMPK may phosphorylate NKCC2 in vivo. The functional significance of Ser126 phosphorylation was examined by mutating the serine residue to an alanine residue resulting in a marked reduction in co-transporter activity when exogenously expressed in Xenopus laevis oocytes under isotonic conditions.

OXSR1 (Serine/threonine-protein kinase OSR1) up-regulates the activity of SLC12A1 by phosphorylation at Ser130 (GPKVNRPsLLEIHEQ), Thr105 (LQTFGHNtMDAVPKI), Ser91 (ASFHAYDsHTNTYYL), Thr100 (TNTYYLQtFGHNTMD).
  Evidence (PMID 21321328; Homo sapiens, HEK-293 cell): We establish that the SPAK and OSR1 kinases activated by WNK interact with an RFQV motif on NKCC2 and directly phosphorylate Thr95, Thr100, Thr105 and, possibly, Ser91.Using these phosphorylation-specific antibodies we establish that hypotonic low-chloride stimulation induces marked phosphorylation of overexpressed NKCC2 in HEK-293 cells at Ser91, Thr100, Thr105 and Ser130 (Fig. 3A).

STK39 (STE20/SPS1-related proline-alanine-rich protein kinase) up-regulates the activity of SLC12A1 by phosphorylation at Ser130 (GPKVNRPsLLEIHEQ), Ser91 (ASFHAYDsHTNTYYL), Thr100 (TNTYYLQtFGHNTMD), Thr105 (LQTFGHNtMDAVPKI), Thr95 (AYDSHTNtYYLQTFG).
  Evidence (PMID 21321328; Homo sapiens, HEK-293 cell): We establish that the SPAK and OSR1 kinases activated by WNK interact with an RFQV motif on NKCC2 and directly phosphorylate Thr95, Thr100, Thr105 and, possibly, Ser91.Using these phosphorylation-specific antibodies we establish that hypotonic low-chloride stimulation induces marked phosphorylation of overexpressed NKCC2 in HEK-293 cells at Ser91, Thr100, Thr105 and Ser130 (Fig. 3A).
  Evidence (PMID 21321328; Homo sapiens, HEK-293 cell): We establish that the SPAK and OSR1 kinases activated by WNK interact with an RFQV motif on NKCC2 and directly phosphorylate Thr95, Thr100, Thr105 and, possibly, Ser91. Our data indicate that a SPAK-OSR1-independent kinase, perhaps AMP-activated protein kinase (AMPK), phosphorylates Ser130 and that phosphorylation of Thr105 and Ser130 plays the most important roles in stimulating NKCC2 activity.

WNK3 (Serine/threonine-protein kinase WNK3) up-regulates the activity of SLC12A1 by phosphorylation.
  Evidence (PMID 21613606): We have shown that with-no-lysine kinase 3 (WNK3) possesses several properties that suggest it could be the Cl−/volume-sensitive regulatory kinase that, in association with protein phosphatases, reciprocally modifies the phosphorylation/dephosphorylation states of the SLC12 proteins and thus their activities WNK3 activates NKCC1/2 and NCC and inhibits the KCCs